Reaction: CoA (MNXM727276) + 2-(Long-chain-fatty acyl)-3-mycolipenoyl-trehalose (MNXM743703) = a 2-O-(long-chain fatty acyl)-alpha,alpha-trehalose (MNXM742938) + Mycolipenoyl-CoA (MNXM814729)
Not balanced or not checked.
Compounds:
- CoA (MNXM727276; chebi:57287), C21H32N7O16P3S, charge -4, SMILES CC(C)(COP(=O)([O-])OP(=O)([O-])OC[C@H]1O[C@@H](N2C=NC3=C2N=CN=C3N)[C@H](O)[C@@H]1OP(=O)([O-])[O-])[C@@H](O)C(=O)NCCC(=O)NCCS
- 2-(Long-chain-fatty acyl)-3-mycolipenoyl-trehalose (MNXM743703; keggC:C22063), C40H71O13*, charge 0, SMILES [*]C(=O)O[C@H]1[C@@H](O[C@H]2O[C@H](CO)[C@@H](O)[C@H](O)[C@H]2O)O[C@H](CO)[C@@H](O)[C@@H]1OC(=O)/C(C)=C/C(C)CC(C)CCCCCCCCCCCCCCCCCC
- a 2-O-(long-chain fatty acyl)-alpha,alpha-trehalose (MNXM742938; chebi:142477), C13H21O12*, charge 0, SMILES [*]C(=O)O[C@H]1[C@@H](O[C@H]2O[C@H](CO)[C@@H](O)[C@H](O)[C@H]2O)O[C@H](CO)[C@@H](O)[C@@H]1O
- Mycolipenoyl-CoA (MNXM814729; keggC:C22062), C48H86N7O17P3S, charge 0, SMILES CCCCCCCCCCCCCCCCCCC(C)CC(C)/C=C(\C)C(=O)SCCNC(=O)CCNC(=O)[C@H](O)C(C)(C)COP(=O)(O)OP(=O)(O)OC[C@H]1O[C@@H](N2C=NC3=C2N=CN=C3N)[C@H](O)[C@@H]1OP(=O)(O)O

The same reaction in each source database:
- KEGG: Mycolipenoyl-CoA + 2-(Long-chain-fatty acyl)-trehalose <=> 2-(Long-chain-fatty acyl)-3-mycolipenoyl-trehalose + CoA

Names: mycolipenoyl-CoA:2-(long-chain-fatty acyl)-trehalose 3-mycolipenoyltransferase; mycolipenoyl-CoA--2-(long-chain-fatty acyl)-trehalose mycolipenoyltransferase
EC numbers: 2.3.1.278 (mycolipenoyl-CoA--2-(long-chain-fatty acyl)-trehalose mycolipenoyltransferase)
Source identifiers: KEGG R12288
MetaNetX MNXR163752
